Biosynthesis of 11-methyl-eratosthenene in  Pseudomonas chlororaphis subsp. aurantiaca zm-1

Organism:  Pseudomonas chlororaphis subsp. aurantiaca zm-1 (NCBI taxon 86192)
Biosynthetic class: terpene, Sesquiterpene (precursor FPP; synthases or cyclases PczmTPS2, PczmTPS1, PczmMT-alpha)
Locus: NZ_CP048051, positions 3369747-3381310. Evidence linking the locus to the compound: Heterologous expression [doi:10.1021/jacs.5c15311]
Annotation: completeness complete, quality questionable.

Compounds
- 11-methyl-eratosthenene: C17H28, 232.2190 Da; SMILES C[C@H]1[C@]2(C)[C@H](CC)[C@@]([H])(C([C@H]3C)=C)[C@]1(C[C@@]32C)C; structure evidence: NMR [doi:10.1021/jacs.5c15311]; Mass spectrometry [doi:10.1021/jacs.5c15311]

Annotated genes
- PczmTPS1 (WP_101282458.1): terpene synthase family protein
- PczmTPS2 (WP_162095310.1): terpene synthase family protein
- PczmMT-alpha (WP_162095311.1): SAM-dependent Methyl Transferase Alpha Group
- PczmT5MT-beta (WP_162095308.1): SAM-dependent Methyl Transferase Beta Group

Enzyme order:  PczmMT-alpha->PczmT5MT-beta->PczmTPS2 => gamma-PSPP ([H][C@]1(C)C(=C)[C@H](C)[C@@](C)(CC/C(C)=C/COP(=O)(O)OP(=O)(O)O)[C@@H]1C); alpha-PCPP ([H][C@@]1(C)[C@@H](C)[C@](C)(CC/C(C)=C/COP(=O)(O)OP(=O)(O)O)[C@@H](C)C1CC); 11-methyl-eratosthenene (C[C@@]12[C@@](C([C@@H](C)[C@]3(C)C2)=C)([H])[C@@H](CC)[C@@]3(C)[C@@H]1C) [doi:10.1021/jacs.5c15311]

References: doi:10.1021/jacs.5c15311